A KEGG ortholog group

## Reactions catalysed
* Dimethyl sulfone + 2 Reduced FMN + 2 Oxygen <=> Methanesulfonic acid + Formaldehyde + 2 FMN + 2 H2O (R10203)

## Pathways
* Sulfur metabolism (map00920)
* Metabolic pathways (map01100)
* Microbial metabolism in diverse environments (map01120)

## Functional classification
* Enzymes > 1. Oxidoreductases > 1.14  Acting on paired donors, with incorporation or reduction of molecular oxygen > 1.14.14  With reduced flavin or flavoprotein as one donor, and incorporation of one atom of oxygen into the other donor > 1.14.14.35  this ortholog

This ortholog is dimethylsulfone monooxygenase.
KEGG ortholog K17228
Symbol: sfnG
EC: 1.14.14.35

## Genes in model organisms
* Pseudomonas aeruginosa PAO1: PA3954

## Cross-references
* COG: COG2141

## References
* Endoh T et al. The sigma54-dependent transcriptional activator SfnR regulates the expression of the Pseudomonas putida sfnFG operon responsible for dimethyl sulphone utilization. Mol Microbiol 55:897-911 (2005) doi:10.1111/j.1365-2958.2004.04431.x
* Endoh T et al. Characterization and identification of genes essential for dimethyl sulfide utilization in Pseudomonas putida strain DS1. Appl Microbiol Biotechnol 62:83-91 (2003) doi:10.1007/s00253-003-1233-7
